Glycerophospholipid metabolism in Coxiella burnetii (strain RSA 493 / Nine Mile phase I)

Class: Membrane lipid metabolism

Member: Glycerol-3-phosphate dehydrogenase [NAD(P)+], gene gpsA (CBU_1518), UniProt Q83BJ0, EC 1.1.1.94
  dihydroxyacetone phosphate + NADH + H(+) => sn-glycerol 3-phosphate + NAD(+) [RHEA:11092]
  dihydroxyacetone phosphate + NADPH + H(+) => sn-glycerol 3-phosphate + NADP(+) [RHEA:11096]
  Location: Cytoplasm
  Function: Catalyzes the reduction of the glycolytic intermediate dihydroxyacetone phosphate (DHAP) to sn-glycerol 3-phosphate (G3P), the key precursor for phospholipid synthesis.
  Evidence for the pathway: by sequence model
